Caption: Delivery of CD4 T cell help for cytotoxic CD8 T cell alloimmunity. (A) For CD8 T cell responses against conventional protein antigen (such as viral antigen) following internalisation by the dendritic cell (DC), processed viral peptide is presented in the context of MHC class II and class I for CD4 and CD8 T cell recognition, respectively. CD4 T cell help is delivered to the DC, resulting in upregulation of co-stimulatory signals on the DC surface. This in turn results in enhanced presentation and more effective priming of the CD8 T cell response. (B) In transplantation, a similar three cell cluster model is achieved by donor DC presentation of intact MHC class II and class I to direct pathway CD4 and CD8 T cells. (C) Although animal models have shown that indirect pathway CD4 T cells can provide effective help for cytotoxic CD8 T cell alloresponses against intact MHC class I alloantigen, this theoretically involves a cumbersome four cell cluster with two unpaired couplets: recipient APC presenting to recipient indirect pathway CD4 T cell and donor DC presenting MHC class I alloantigen to direct pathway CD8 T cells; raising concerns regarding uncontrolled CD8 T cell alloresponses from bystander CD4 T cell activation. (D) These concerns are obviated if a recipient DC is able to re-present intact MHC class I alloantigen and processed MHC class I allopeptide simultaneously, enabling the provision of linked help from indirect pathway CD4 T cells to direct pathway CD8 T cells.
Paper: T cell Allorecognition Pathways in Solid Organ Transplantation. Jacqueline H. Y. Siu, et al. Front Immunol. 2018;9:2548. PMC6230624, Figure 2
Pathway figure: Delivery of CD4 T cell help for cytotoxic CD8 T cell alloimmunity
